Organism: Claviceps purpurea (strain 20.1) (Ergot fungus) (Sphacelia segetum)

Member: Monooxygenase CPUR_05417, gene CPUR_05417, UniProt M1WG89, EC 1.-.-.-
  Function: Monooxygenase; part of the ergochrome gene cluster responsible for the typical purple-black color of the ergot sclerotia (Probable). The ergochrome gene cluster produces several ergot pigments including the yellow ergochrome secalonic acid and its derivatives, as well as the red anthraquinones endocrocin and clavorubin (PubMed:28955461). The pathway begins with the synthesis of atrochrysone thioester by the polyketide synthase (PKS) CPUR_05437 (By similarity). The atrochrysone carboxyl ACP thioesterase CPUR_05436 then breaks the thioester bond and releases the atrochrysone carboxylic acid from CPUR_05437 (By similarity). The atrochrysone carboxylic acid is then converted to atrochrysone which is further transformed into emodin anthrone (By similarity). The next step is performed by the anthrone oxygenase CPUR_05434 that catalyzes the oxidation of emodinanthrone to emodin (By similarity). Emodin is further modified to yield monodictyphenone via several steps involving CPUR_05427, CPUR_05428, CPUR_05429 and CPUR_05430 (By similarity). The short chain dehydrogenase/reductase CPUR_05418 then catalyzes the C-5 ketoreduction to give the xanthone skeleton of the monomeric units (PubMed:32105084). Ergochromes formation requires further dimerization steps of different xanthone units, probably catalyzed by the cytochrome P450 monooxygenase CPUR_05419 (PubMed:28955461). CPUR_05425, CPUR_05426 and CPUR_05431 are unique to Claviceps, thus it is likely that they are involved in further modification of xanthone units or in their dimerization (PubMed:28955461). The yellow ergochromes and the red anthraquinone pigments endocrocin and clavorubin are products from the same PKS derived precursors and the latter are likely shunt products in the pathway of xanthone biosynthesis (PubMed:28955461). It is proposed that atrochrysone carboxylic acid released from the PKS CPUR_05437 can also be converted to endocrocin anthrone which is further oxidized into endocrocin by CPUR_05435 (By similarity). Endocrocin could be then modified to clavorubin, possibly by CPUR_05423 and CPUR_05431 (PubMed:28955461). Clavorubin is the principal anthraquinone metabolite produced by the cluster with a much higher yield compared to endocrocin (PubMed:28955461).
  Evidence for the pathway: curator inference (PMID:30996871)
Member: Short chain dehydrogenase/reductase CPUR_05418, gene CPUR_05418, UniProt M1W848, EC 1.1.1.-
  Function: Short chain dehydrogenase/reductase; part of the ergochrome gene cluster responsible for the typical purple-black color of the ergot sclerotia (Probable). The ergochrome gene cluster produces several ergot pigments including the yellow ergochrome secalonic acid and its derivatives, as well as the red anthraquinones endocrocin and clavorubin (PubMed:28955461). The pathway begins with the synthesis of atrochrysone thioester by the polyketide synthase (PKS) CPUR_05437 (By similarity). The atrochrysone carboxyl ACP thioesterase CPUR_05436 then breaks the thioester bond and releases the atrochrysone carboxylic acid from CPUR_05437 (By similarity). The atrochrysone carboxylic acid is then converted to atrochrysone which is further transformed into emodin anthrone (By similarity). The next step is performed by the anthrone oxygenase CPUR_05434 that catalyzes the oxidation of emodinanthrone to emodin (By similarity). Emodin is further modified to yield monodictyphenone via several steps involving CPUR_05427, CPUR_05428, CPUR_05429 and CPUR_05430 (By similarity). The short chain dehydrogenase/reductase CPUR_05418 then catalyzes the C-5 ketoreduction to give the xanthone skeleton of the monomeric units (PubMed:32105084). Ergochromes formation requires further dimerization steps of different xanthone units, probably catalyzed by the cytochrome P450 monooxygenase CPUR_05419 (PubMed:28955461). CPUR_05425, CPUR_05426 and CPUR_05431 are unique to Claviceps, thus it is likely that they are involved in further modification of xanthone units or in their dimerization (PubMed:28955461). The yellow ergochromes and the red anthraquinone pigments endocrocin and clavorubin are products from the same PKS derived precursors and the latter are likely shunt products in the pathway of xanthone biosynthesis (PubMed:28955461). It is proposed that atrochrysone carboxylic acid released from the PKS CPUR_05437 can also be converted to endocrocin anthrone which is further oxidized into endocrocin by CPUR_05435 (By similarity). Endocrocin could be then modified to clavorubin, possibly by CPUR_05423 and CPUR_05431 (PubMed:28955461). Clavorubin is the principal anthraquinone metabolite produced by the cluster with a much higher yield compared to endocrocin (PubMed:28955461).
  Evidence for the pathway: experimental (PMID:32105084)
Member: Cytochrome P450 monooxygenase CPUR_05419, gene CPUR_05419, UniProt M1W266, EC 1.14.13.-
  Cofactors: heme
  Location: Membrane; Single-pass membrane protein
  Function: Cytochrome P450 monooxygenase; part of the ergochrome gene cluster responsible for the typical purple-black color of the ergot sclerotia (PubMed:30996871, PubMed:32105084). The ergochrome gene cluster produces several ergot pigments including the yellow ergochrome secalonic acid and its derivatives, as well as the red anthraquinones endocrocin and clavorubin (PubMed:28955461). The pathway begins with the synthesis of atrochrysone thioester by the polyketide synthase (PKS) CPUR_05437 (By similarity). The atrochrysone carboxyl ACP thioesterase CPUR_05436 then breaks the thioester bond and releases the atrochrysone carboxylic acid from CPUR_05437 (By similarity). The atrochrysone carboxylic acid is then converted to atrochrysone which is further transformed into emodin anthrone (By similarity). The next step is performed by the anthrone oxygenase CPUR_05434 that catalyzes the oxidation of emodinanthrone to emodin (By similarity). Emodin is further modified to yield monodictyphenone via several steps involving CPUR_05427, CPUR_05428, CPUR_05429 and CPUR_05430 (By similarity). The short chain dehydrogenase/reductase CPUR_05418 then catalyzes the C-5 ketoreduction to give the xanthone skeleton of the monomeric units (PubMed:32105084). Ergochromes formation requires further dimerization steps of different xanthone units, probably catalyzed by the cytochrome P450 monooxygenase CPUR_05419 (PubMed:28955461). CPUR_05425, CPUR_05426 and CPUR_05431 are unique to Claviceps, thus it is likely that they are involved in further modification of xanthone units or in their dimerization (PubMed:28955461). The yellow ergochromes and the red anthraquinone pigments endocrocin and clavorubin are products from the same PKS derived precursors and the latter are likely shunt products in the pathway of xanthone biosynthesis (PubMed:28955461). It is proposed that atrochrysone carboxylic acid released from the PKS CPUR_05437 can also be converted to endocrocin anthrone which is further oxidized into endocrocin by CPUR_05435 (By similarity). Endocrocin could be then modified to clavorubin, possibly by CPUR_05423 and CPUR_05431 (PubMed:28955461). Clavorubin is the principal anthraquinone metabolite produced by the cluster with a much higher yield compared to endocrocin (PubMed:28955461).
  Evidence for the pathway: experimental (PMID:30394754)
Member: Cytochrome P450 monooxygenase tcpC, gene tcpC, UniProt M1W080, EC 1.-.-.-
  Cofactors: heme
  Function: Cytochrome P450 monooxygenase; part of the gene cluster that mediates the biosynthesis of an unusual class of epipolythiodioxopiperazines (ETPs) lacking the reactive thiol group important for toxicity (PubMed:27390873). Firstly, L-tyrosine is prenylated by tcpD, before undergoing condensation with L-glycine in a reaction catalyzed by the NRPS tcpP leading to the diketopiperazine (DKP) backbone (PubMed:27390873). Afterwards the alpha-carbon of tyrosine is oxidized by the cytochrome P450 tcpC to form a hydroxyl group (PubMed:27390873). However, in contrast other ETP biosynthesis pathways studied so far, tcpC is not able to bishydroxylate the DKP at both alpha-carbon positions, but hydroxylates the alpha-carbon of the tyrosine part and the nitrogen of the glycine part (PubMed:27390873). The next steps involve an alpha,beta-elimination reaction catalyzed by tcpI, a methylation by the methyltransferase tcpN the action of the four enzyme cascade tcpG/K/J/I (PubMed:27390873). Due to a dysfunctional cytochrome P450 monooxygenase tcpC, the pathway leads to the biosynthesis of probable non-toxic metabolites lacking the reactive thiol group (PubMed:27390873).
  Evidence for the pathway: experimental (PMID:27390873)
Member: Glutathione S-transferase tcpG, gene tcpG, UniProt M1W426, EC 2.5.1.18
  RX + glutathione = an S-substituted glutathione + a halide anion + H(+) [RHEA:16437] PMID:27390873
  Evidence for the pathway: curator inference (PMID:27390873)
Member: Probable aminotransferase tcpI, gene tcpI, UniProt M1W859, EC 2.6.1.-
  Cofactors: pyridoxal 5'-phosphate
  Function: Probable aminotransferase; part of the gene cluster that mediates the biosynthesis of an unusual class of epipolythiodioxopiperazines (ETPs) lacking the reactive thiol group important for toxicity (PubMed:27390873). Firstly, L-tyrosine is prenylated by tcpD, before undergoing condensation with L-glycine in a reaction catalyzed by the NRPS tcpP leading to the diketopiperazine (DKP) backbone (PubMed:27390873). Afterwards the alpha-carbon of tyrosine is oxidized by the cytochrome P450 tcpC to form a hydroxyl group (PubMed:27390873). However, in contrast other ETP biosynthesis pathways studied so far, tcpC is not able to bishydroxylate the DKP at both alpha-carbon positions, but hydroxylates the alpha-carbon of the tyrosine part and the nitrogen of the glycine part (PubMed:27390873). The next steps involve an alpha,beta-elimination reaction catalyzed by tcpI, a methylation by the methyltransferase tcpN the action of the four enzyme cascade tcpG/K/J/I (PubMed:27390873). Due to a dysfunctional cytochrome P450 monooxygenase tcpC, the pathway leads to the biosynthesis of probable non-toxic metabolites lacking the reactive thiol group (PubMed:27390873).
  Evidence for the pathway: curator inference (PMID:27390873)
Member: Gamma-glutamyl cyclotransferase gliK, gene tcpK, UniProt M1W855, EC 4.3.2.9
  an alpha-(gamma-L-glutamyl)-L-amino acid = 5-oxo-L-proline + an L-alpha-amino acid [RHEA:20505] PMID:27390873
  Location: Membrane; Multi-pass membrane protein
  Function: Gamma-glutamyl cyclotransferase; part of the gene cluster that mediates the biosynthesis of an unusual class of epipolythiodioxopiperazines (ETPs) lacking the reactive thiol group important for toxicity (PubMed:27390873). Firstly, L-tyrosine is prenylated by tcpD, before undergoing condensation with L-glycine in a reaction catalyzed by the NRPS tcpP leading to the diketopiperazine (DKP) backbone (PubMed:27390873). Afterwards the alpha-carbon of tyrosine is oxidized by the cytochrome P450 tcpC to form a hydroxyl group (PubMed:27390873). However, in contrast other ETP biosynthesis pathways studied so far, tcpC is not able to bishydroxylate the DKP at both alpha-carbon positions, but hydroxylates the alpha-carbon of the tyrosine part and the nitrogen of the glycine part (PubMed:27390873). The next steps involve an alpha,beta-elimination reaction catalyzed by tcpI, a methylation by the methyltransferase tcpN the action of the four enzyme cascade tcpG/K/J/I (PubMed:27390873). Due to a dysfunctional cytochrome P450 monooxygenase tcpC, the pathway leads to the biosynthesis of probable non-toxic metabolites lacking the reactive thiol group (PubMed:27390873).
  Evidence for the pathway: curator inference (PMID:27390873)
Member: N-methyltransferase tcpN, gene tcpN, UniProt M1W079, EC 2.1.1.-
  Function: N-methyltransferase; part of the gene cluster that mediates the biosynthesis of an unusual class of epipolythiodioxopiperazines (ETPs) lacking the reactive thiol group important for toxicity (PubMed:27390873). Firstly, L-tyrosine is prenylated by tcpD, before undergoing condensation with L-glycine in a reaction catalyzed by the NRPS tcpP leading to the diketopiperazine (DKP) backbone (PubMed:27390873). Afterwards the alpha-carbon of tyrosine is oxidized by the cytochrome P450 tcpC to form a hydroxyl group (PubMed:27390873). However, in contrast other ETP biosynthesis pathways studied so far, tcpC is not able to bishydroxylate the DKP at both alpha-carbon positions, but hydroxylates the alpha-carbon of the tyrosine part and the nitrogen of the glycine part (PubMed:27390873). The next steps involve an alpha,beta-elimination reaction catalyzed by tcpI, a methylation by the methyltransferase tcpN the action of the four enzyme cascade tcpG/K/J/I (PubMed:27390873). Due to a dysfunctional cytochrome P450 monooxygenase tcpC, the pathway leads to the biosynthesis of probable non-toxic metabolites lacking the reactive thiol group (PubMed:27390873).
  Evidence for the pathway: curator inference (PMID:27390873)
Member: Nonribosomal peptide synthetase tcpP, gene tcpP, UniProt M1WCQ3, EC 6.3.2.-
  Function: Nonribosomal peptide synthetase; part of the gene cluster that mediates the biosynthesis of an unusual class of epipolythiodioxopiperazines (ETPs) lacking the reactive thiol group important for toxicity (PubMed:27390873). Firstly, L-tyrosine is prenylated by tcpD, before undergoing condensation with L-glycine in a reaction catalyzed by the NRPS tcpP leading to the diketopiperazine (DKP) backbone (PubMed:27390873). Afterwards the alpha-carbon of tyrosine is oxidized by the cytochrome P450 tcpC to form a hydroxyl group (PubMed:27390873). However, in contrast other ETP biosynthesis pathways studied so far, tcpC is not able to bishydroxylate the DKP at both alpha-carbon positions, but hydroxylates the alpha-carbon of the tyrosine part and the nitrogen of the glycine part (PubMed:27390873). The next steps involve an alpha,beta-elimination reaction catalyzed by tcpI, a methylation by the methyltransferase tcpN the action of the four enzyme cascade tcpG/K/J/I (PubMed:27390873). Due to a dysfunctional cytochrome P450 monooxygenase tcpC, the pathway leads to the biosynthesis of probable non-toxic metabolites lacking the reactive thiol group (PubMed:27390873).
  Evidence for the pathway: curator inference (PMID:27390873)
Member: Thioredoxin reductase tcpT, gene tcpT, UniProt M1W428, EC 1.8.1.-
  Cofactors: FAD
  Function: Thioredoxin reductase; part of the gene cluster that mediates the biosynthesis of an unusual class of epipolythiodioxopiperazines (ETPs) lacking the reactive thiol group important for toxicity (PubMed:27390873). Firstly, L-tyrosine is prenylated by tcpD, before undergoing condensation with L-glycine in a reaction catalyzed by the NRPS tcpP leading to the diketopiperazine (DKP) backbone (PubMed:27390873). Afterwards the alpha-carbon of tyrosine is oxidized by the cytochrome P450 tcpC to form a hydroxyl group (PubMed:27390873). However, in contrast other ETP biosynthesis pathways studied so far, tcpC is not able to bishydroxylate the DKP at both alpha-carbon positions, but hydroxylates the alpha-carbon of the tyrosine part and the nitrogen of the glycine part (PubMed:27390873). The next steps involve an alpha,beta-elimination reaction catalyzed by tcpI, a methylation by the methyltransferase tcpN the action of the four enzyme cascade tcpG/K/J/I (PubMed:27390873). Due to a dysfunctional cytochrome P450 monooxygenase tcpC, the pathway leads to the biosynthesis of probable non-toxic metabolites lacking the reactive thiol group (PubMed:27390873).
  Evidence for the pathway: curator inference (PMID:27390873)

Pathway: Secondary metabolite biosynthesis in Claviceps purpurea (strain 20.1) (Ergot fungus) (Sphacelia segetum).
